Sema3f (MGI:MGI:1096347)
GO-CAM causal activity model. Organism: Mus musculus.

Annotated activities:
- Sema3f has chemorepellent activity; occurs in dorsal root ganglion; occurs in neuron [direct assay: PMID 12435358]
- Sema3f has chemorepellent activity; occurs in migratory trunk neural crest cell; occurs in trunk mesenchyme derived from neural crest [direct assay: PMID 16319111]
- Sema3f has chemorepellent activity; occurs in cervical ganglion; occurs in neuron [direct assay: PMID 11683995]
- Sema3f has chemorepellent activity [sequence orthology: PMID 15814794]
- Sema3f acts causally upstream of or within axon guidance [sequence orthology: PMID 15814794]
- Sema3f acts causally upstream of or within neural crest cell migration (occurs in trunk mesenchyme derived from neural crest; results in movement of migratory trunk neural crest cell) [mutant phenotype: PMID 16319111]
- Sema3f acts causally upstream of or within negative chemotaxis (occurs in trunk mesenchyme derived from neural crest) [direct assay: PMID 16319111]
- Sema3f acts causally upstream of or within negative regulation of axon extension involved in axon guidance [direct assay, genetic interaction: PMID 11683995, PMID 9753685]
- Sema3f acts causally upstream of or within negative chemotaxis (occurs in cervical ganglion) [genetic interaction: PMID 11683995]
- Sema3f acts causally upstream of or within axon guidance (occurs in dorsal root ganglion) [direct assay: PMID 12435358]